MNXR110153: R06333

Reaction: gibberellin A14 = gibberellin A12
Not balanced or not checked.
Compounds:
- gibberellin A14 (MNXM3604; chebi:143961), C20H26O5, charge -2, SMILES C=C1C[C@]23C[C@H]1CC[C@H]2[C@]1(C)CC[C@H](O)[C@@](C)(C(=O)[O-])[C@H]1[C@@H]3C(=O)[O-]
- gibberellin A12 (MNXM496901; chebi:58627), C20H26O4, charge -2, SMILES C=C1C[C@]23C[C@H]1CC[C@H]2[C@]1(C)CCC[C@@](C)(C(=O)[O-])[C@H]1[C@@H]3C(=O)[O-]

The same reaction in each source database:
- KEGG R06333: Gibberellin A12 <=> Gibberellin A14
- ModelSEED rxn04206 (R06333): Gibberellin A12 = Gibberellin A14
